PCSK9: pathway-derived functional interactions
Reactome functional interaction network. Organism: Homo sapiens.

- PCSK9 acts on and is acted on by [activation, catalysis, same complex, shared input] FAM20C.
- PCSK9 is acted on by [activation] FAM20A.
- PCSK9 is acted on by [expression control] SREBF1, SREBF2.
- PCSK9 is functionally linked, without direction, to [same complex, shared input] AP2A1, AP2A2, AP2B1, AP2M1, AP2S1, CLTA, CLTC, LDLR, VLDLR.